MNXR186802: reaction in the MetaNetX namespace

Reaction: H(+) (MNXM1) + N-Terminal amino acid (MNXM729030) + Peptide-with-C-terminal-Lysine-Lysine (MNXM744300) = Peptides-with-Lys-Lys-bond (MNXM744345) + H2O (WATER)
Mass and charge balanced.
Compounds:
- H(+) (MNXM1; mnx:PROTON), H, charge 1, SMILES [H+]
- N-Terminal amino acid (MNXM729030; keggC:C01076), C2H3NO*2, charge 0, SMILES [*]C(=O)[C@H]([*])N
- Peptide-with-C-terminal-Lysine-Lysine (MNXM744300; seedM:cpd36819), C14H29N5O4*2, charge 2, SMILES [*][NH2+][C@@H]([*])C(=O)N[C@@H](CCCC[NH3+])C(=O)N[C@@H](CCCC[NH3+])C(=O)[O-]
- Peptides-with-Lys-Lys-bond (MNXM744345; seedM:cpd37063), C16H31N6O4*4, charge 3, SMILES [*][NH2+][C@@H]([*])C(=O)N[C@@H](CCCC[NH3+])C(=O)N[C@@H](CCCC[NH3+])C(=O)N[C@@H]([*])C([*])=O
- H2O (WATER; mnx:WATER), H2O, charge 0, SMILES [H]O[H]

The same reaction in each source database:
- ModelSEED rxn46308: H2O + Peptides-with-Lys-Lys-bond = N-Terminal amino acid + Peptide-with-C-terminal-Lysine-Lysine
